Aldrin
Drosophila melanogaster, Comparative Toxicogenomics Database, MeSH D000452

Aldrin results in increased expression of mRNA:
- Cyp6a2 (PMID 20582327)

Interactions in context:
- CYP6A2 protein affects the metabolism of Aldrin (PMID 15555597, 9304792, 9407006)
- RDL protein affects the susceptibility to Aldrin (PMID 1904046)
